Curated chemical-gene interactions, Comparative Toxicogenomics Database
Organism: Cavia porcellus

The compound results in decreased activity of protein:
- ACHE (PMID 19778239)

The compound results in increased expression of protein:
- ACHE (PMID 20919801)

Interactions in context:
- asoxime chloride inhibits the reaction [the compound results in decreased activity of ACHE protein] (PMID 20433814)
- isonitrosoacetone inhibits the reaction [the compound results in decreased activity of ACHE protein] (PMID 20230808)
- N,N'-monomethylenebis(pyridiniumaldoxime) inhibits the reaction [the compound results in decreased activity of ACHE protein] (PMID 19778239, 20433814)

Compound: cyclohexyl methylphosphonofluoridate (MeSH C053914)
